Glufosinate ammonium: biotransformation pathway (enviPath, EAWAG-SOIL)

Since glufosinate-ammonium is stable towards photolysis and hydrolysis, the degradation is concluded to be mainly microbially mediated under aerobic conditions. The available study on anaerobic degradation in soil was not of sufficient quality for assessment of the fate of GA under anaerobic conditions. The metabolic pattern of glufosinate-ammonium (AE F039866, GA) under aerobic conditions was similar in all soils tested. The initial metabolites were sometimes detected at low levels after deamination or acetylation of the amino group, but neither of these metabolites were consistently found nor detected in higher amounts. Therefore these metabolites are regarded as transient, rapidly undergoing further transformation after decarboxylation and deacetylation/deamination to MPP, MPF and CO2. Another possibility for GA degradation that might be considered is the deamination to an unstable intermediate that would undergo oxidative and decarboxylative processes to form the methylphosphinico-acetic acid MPA. AE F061517 (3-methylphosphinico-propionic acid, MPP) and its derived metabolite AE F064619 (2- methylphosphinico-acetic acid, MPA) were identified as the first soil metabolites of glufosinate. The next substance in the homologues row of acids, the methylphosphinico-formic acid (P-Y, MPF), was only found in minor (<10% of applied) amounts, and is probably rapidly decarboxylated. The methylphosphonic acid AE F130948 was in one study observed as the last metabolite in the degradation pathway, immediately before mineralisation to CO2, methane and orthophosphate (refer to Stumpf, Schink and Schmidt, 1995a). It was demonstrated that pure N-acetyl-glufosinate (AE F099730, NAG) applied on soil degrades rapidly to glufosinate (as AE F 057740, L-glufosinate) and that further degradation follows the metabolic pathway of glufosinate in soil. Also, glufosinate and N-acetyl-glufosinate residues, incorporated indirectly via plant material into soil, show the same metabolic pattern in soil as the pure test substances. Thus, the risk for accumulation of glufosinate and its plant metabolite by incorporation with plant material in soil is expected to be low. The degradation rate of glufosinate-ammonium was investigated in 5 different soils, with resulting laboratory DT50 values ranging between 5 and 10 days at 20 - 22 C and 40% mwhc (mean 7.1 days in five soils, 10 data). At lower temperature, e.g. 10 C, DT50 was three times higher than the comparable value at 20 C (Q10 = 3). The major metabolites in soil were identified as MPP and MPA, with MPP reaching a maximum level of 47% of applied radioactivity after 7 days and MPA 26% of applied after 14 days in a study with GA.